Caption: Regulatory mechanisms of ectodomain shedding. Mechanisms as diverse as protein–protein interactions, phosphorylation, intracellular trafficking, polarized secretion, and activation of sheddases contribute to the regulation of ectodomain shedding at the cell surface. Several examples are shown. (1) Intracellular protein–protein interaction: Calmodulin constitutively bound to the cytoplasmic tail of substrates (e.g., L-selectin, ACE) inhibits ectodomain shedding, and the dissociation of calmodulin induced by calmodulin kinase enhances shedding. In contrast, PMA stimulation induces the association of moesin, potentiating the shedding of substrates (e.g., L-selectin). (2) Extracellular protein–protein interaction: Binding of ARTS-1 to cytokine receptors, such as TNFRI and IL-6R, activates shedding possibly by inducing a conformational change in the substrate or by displacing an inhibitory factor from the substrate. (3) Intracellular trafficking of substrate: BiP binds to substrates (e.g., ACE) and retains the substrate in the ER, preventing its encounter with the sheddase at the cell surface. (4) Phosphorylation of sheddase: PTKs or PKCs may activate the sheddase through Tyr or Ser/Thr phosphorylation of the cytoplasmic tail of the membrane-associated sheddase. (5) Activation of sheddase: Sheddases belonging to the ADAM or MMP family are activated by removal of the prodomain by furin and furin-like PCs in the trans Golgi compartment and also at the cell surface. (6) Intracellular trafficking of sheddase: TACE/ADAM17 is trafficked to the cell surface in a phosphorylation-dependent manner. For example, gastrin-releasing peptide activates a Src-PI3K-PDK pathway that induces Ser/Thr phosphorylation and promotes ADAM translocation to the cell surface. (7) Mobilization to specific membrane compartments: The substrate and sheddase can be secreted or sequestered in a polarized fashion to a specific membrane compartment on the cell surface or in intracellular compartments, which can accelerate the encounter of sheddase and substrate. (8) Interaction with modifying proteins on an adjacent cell: Binding of DSL ligand to heterodimeric Notch on an adjacent cell induces the endocytosis of the Notch-DSL ligand complex by DSL ligand expressing cells, providing a mechanical force to dissociate heterodimeric Notch and activate Notch shedding and signaling.
Paper: Molecular and Cellular Mechanisms of Ectodomain Shedding. KAZUTAKA HAYASHIDA, et al. Anat Rec (Hoboken). ;293(6):925-937. PMC4621804, F1
Pathway figure: Regulatory mechanisms of ectodomain shedding
